Regulon: GIS regulon
Species: Arabidopsis thaliana
Database: ATRM (Arabidopsis Transcriptional Regulatory Map)
Regulator gene: AT3G58070, C2H2 and C2HC zinc fingers superfamily protein

Activated targets (2):
- GL1 (AT3G27920), myb domain protein 0: PMID 17704233, 16679458, 20622149
- GL3 (AT5G41315), basic helix-loop-helix (bHLH) DNA-binding superfamily protein: PMID 16679458
